TRNA modification in Vibrio campbellii (strain ATCC BAA-1116)

Class: tRNA modification

Member: tRNA-cytidine(32) 2-sulfurtransferase, gene ttcA (VIBHAR_02293), UniProt A7N0R3, EC 2.8.1.-
  cytidine(32) in tRNA + S-sulfanyl-L-cysteinyl-[cysteine desulfurase] + AH2 + ATP => 2-thiocytidine(32) in tRNA + L-cysteinyl-[cysteine desulfurase] + A + AMP + diphosphate + H(+) [RHEA:57048]
  Cofactors: Mg(2+), [4Fe-4S] cluster
  Location: Cytoplasm
  Function: Catalyzes the ATP-dependent 2-thiolation of cytidine in position 32 of tRNA, to form 2-thiocytidine (s(2)C32). The sulfur atoms are provided by the cysteine/cysteine desulfurase (IscS) system.
  Evidence for the pathway: by sequence model
